GguR regulon
Ralstonia eutropha JMP134, RegPrecise 3

Biological process: Glucarate utilization; Galactarate utilization
Regulator family: GntR/Others
Regulator locus tag: Reut_B3714
Regulog: GguR - Ralstonia
Regulator type: Transcription factor
Size: 8 genes in 5 operons
Method: comparative genomics reconstruction; positions are relative to the first gene's start codon

Regulated operons:
Operon kdgD
  Site: TAGTTGTACGATGACGT at -102 (score 4.8)
  kdgD (Reut_B3688): 5-dehydro-4-deoxyglucarate dehydratase (EC 4.2.1.41)
Operon gguR-kgsD
  Sites: ATGTCATATGATGTCCT at -97 (score 4.3); CAGTCGTCGTATGACTT at -80 (score 5.1)
  gguR (Reut_B3714): Predicted D-glucarate or D-galactorate utilization regulator, GntR family
  kgsD (Reut_B3713): Alpha-ketoglutaric semialdehyde dehydrogenase (EC 1.2.1.26)
Operon gudP1-garD
  Sites: ACGTCATCGTACAACTA at -283 (score 4.8); CAGTCATACGACGACAT at -67 (score 5.1)
  gudP1 (Reut_B3689): D-glucarate permease
  garD (Reut_B3690): D-galactarate dehydratase (EC 4.2.1.42)
Operon gudD-tctC2
  Site: AAGTCATACGACGACTG at -87 (score 5.1)
  gudD (Reut_B3715): Glucarate dehydratase (EC 4.2.1.40)
  tctC2 (Reut_B3716): Tripartite tricarboxylate transporter family receptor, putative transporter for uronates
Operon tctC1
  Sites: ATGTCATCAGACAACAG at -180 (score 5); ATGTTGTATGACGACTG at -45 (score 5)
  tctC1 (Reut_A1006): Tripartite tricarboxylate transporter family receptor, putative transporter for uronates
